CNTFR: pathway-derived functional interactions
Reactome functional interaction network. Organism: Homo sapiens.

CNTFR is functionally linked, without direction, to [same complex, shared input] CLCF1, CNTF, CRLF1, IL6ST, JAK1, JAK2, LIFR.